14 reactions in ModelSEED biochemistry, ordered through shared intermediates.

1. ATP + Acetyl-CoA + H2CO3 <=> ADP + Phosphate + H+ + Malonyl-CoA
  Acetyl-CoA:carbon-dioxide ligase (ADP-forming), rxn00533; EC 6.4.1.2; dG'0 -2.0 +/- 0.4 kcal/mol (eQuilibrator)
2. H2O + 5 NADPH + Acetyl-CoA + 3 H+ + 9 Malonyl-CoA <=> 5 NADP + 10 CoA + 9 CO2 + 3,5,7,9,11,13,15,17,19-nonaoxoicosanoate
  RXN-11975.c, rxn22284
3. 3 H+ + 3,5,7,9,11,13,15,17,19-nonaoxoicosanoate => 3 H2O + CO2 + UWM6
  RXN-11977.c, rxn22286
4. UWM6 <=> H2O + 2,3-Dehydro-UWM6
  R09342, rxn16183
5. O2 + 2,3-Dehydro-UWM6 + NADH-P-OR-NOP <=> 2 H2O + 8-methyltetraphene-1,5,6,11,12-pentol + NAD-P-OR-NOP
  prejadomycin monooxygenase/dehydratase, rxn22288
6. O2 + H+ + 8-methyltetraphene-1,5,6,11,12-pentol => H2O2 + Dehydrorabelomycin
  RXN-11983.c, rxn22291
7. O2 + Dehydrorabelomycin => H+ + 3-(2-formyl-6-hydroxy-4-methylphenyl)-8-hydroxy-1,4-dioxonaphthalene-2-carboxylate
  RXN-11984.c, rxn22292
8. L-Isoleucine + 3-(2-formyl-6-hydroxy-4-methylphenyl)-8-hydroxy-1,4-dioxonaphthalene-2-carboxylate <=> H2O + CO2 + H+ + Jadomycin A
  jadomycin A synthase, rxn22293
9. Jadomycin A + NDP-L-digitoxose <=> Jadomycin B + Nucleoside-Diphosphates
  RXN-11995.c, rxn22300
10. H2O + 9 H+ + 10 Malonyl-CoA <=> 10 CoA + 10 CO2 + 3,5,7,9,11,13,15,17,19-nonaoxoicosanoate
  unnamed reaction, rxn47158
11. 3 NADPH + O2 + 4 H+ + 3,5,7,9,11,13,15,17,19-nonaoxoicosanoate => 5 H2O + 3 NADP + CO2 + UWM6
  unnamed reaction, rxn42765
12. NADPH + O2 + 2,3-Dehydro-UWM6 => 2 H2O + NADP + 8-methyltetraphene-1,5,6,11,12-pentol
  prejadomycin monooxygenase/dehydratase, rxn37100
13. NADH + O2 + 2,3-Dehydro-UWM6 => 2 H2O + NAD + 8-methyltetraphene-1,5,6,11,12-pentol
  prejadomycin monooxygenase/dehydratase, rxn37101
14. Jadomycin A + dTDP-beta-L-digitoxose <=> H+ + dTDP + Jadomycin B
  unnamed reaction, rxn46065

Name of this MetaCyc pathway: jadomycin biosynthesis
Classes: Antibiotic Biosynthesis; Secondary Metabolite Biosynthesis